Interferon1_stable (SBML model, repository COVID-19-Causal-Reasoning/CovidPathways)

Organism: Severe acute respiratory syndrome coronavirus 2


Species
- IFNA1_IFNAR_complex: symbol csa2; levels 0-1
- IFNAR_complex: symbol csa1; levels 0-1; fixed
- IFNB1_IFNAR_complex: symbol csa3; levels 0-1
- STAT1/2_IRF9_complex: symbol csa4; levels 0-1
- ISRE_complex: symbol csa6; levels 0-1
- JAK1_TYK2_complex: symbol csa9; levels 0-1
- AP-1_complex_cytoplasm: symbol csa10; levels 0-1
- p50_p65_complex_cytoplasm: symbol csa21; levels 0-1
- OAS1_EIF2AK_complex: symbol csa32; levels 0-1
- NFKB_NFKBIA_complex: symbol csa18; levels 0-1
- TBK1_IKBKE_complex: symbol csa19; levels 0-1
- MYD88_TCAM1_complex: symbol csa20; levels 0-1
- TRAF3_TANK_TBK1_IKKepsilon_complex: symbol csa29; levels 0-1
- TRAF3_TBK1_IKBKE_complex_cytoplasm: symbol csa25; levels 0-1
- TRAF3_TBK1_IKBKE_complex_cytoplasm: symbol csa26; levels 0-1
- Orf8_complex: symbol csa27; levels 0-1; fixed
- RIG1_MDA5_complex: symbol csa23; levels 0-1
- NLRP3_inflammasome_complex: symbol csa30; levels 0-1
- IKK_complex: symbol csa33; levels 0-1
- MAPK8/14_complex: symbol csa8; levels 0-1
- AP-1_complex_nucleus: symbol csa35; levels 0-1
- p50_p65_complex_nucleus: symbol csa34; levels 0-1
- IFNB1_Extracellular Space: symbol sa3; levels 0-1; fixed
- IFNA1_Extracellular Space: symbol sa5; levels 0-1; fixed
- JAK1: symbol sa9; levels 0-1; fixed
- TYK2: symbol sa19; levels 0-1; fixed
- IFNB1_cytoplasm: symbol sa26; levels 0-1
- IFNB1_Extracellular Space: symbol sa27; levels 0-1
- IFNA1_cytoplasm: symbol sa30; levels 0-1
- IFNA1_Extracellular Space: symbol sa31; levels 0-1
- IFNB1_rna: symbol sa34; levels 0-1
- JUN: symbol sa36; levels 0-1; fixed
- IFNA1_rna: symbol sa39; levels 0-1
- OAS1_rna: symbol sa45; levels 0-1
- EIF2AK_rna: symbol sa48; levels 0-1
- OAS1_cytoplasm: symbol sa50; levels 0-1
- EIF2AK: symbol sa51; levels 0-1
- TLR7: symbol sa55; levels 0-1
- MYD88: symbol sa57; levels 0-1; fixed
- TRAF6_ubiquitinated: symbol sa59; levels 0-1
- TBK1: symbol sa61; levels 0-1
- MAPK8: symbol sa63; levels 0-1; fixed
- MAPK14: symbol sa64; levels 0-1; fixed
- STAT1: symbol sa68; levels 0-1; fixed
- STAT2: symbol sa69; levels 0-1; fixed
- IRF9: symbol sa70; levels 0-1; fixed
- OAS2_rna: symbol sa74; levels 0-1
- OAS2_cytoplasm: symbol sa76; levels 0-1
- OAS3_rna: symbol sa78; levels 0-1
- OAS3_cytoplasm: symbol sa80; levels 0-1
- Immune Response_phenotype: symbol sa81; levels 0-1
- TRAF3: symbol sa83; levels 0-1
- MAP3K7: symbol sa86; levels 0-1
- FOS: symbol sa87; levels 0-1; fixed
- NFKBIA_cytoplasm: symbol sa109; levels 0-1
- NFKBIA_cytoplasm: symbol sa111; levels 0-1; fixed
- NFKB1_cytoplasm: symbol sa113; levels 0-1; fixed
- NFKB1_nucleus: symbol sa115; levels 0-1
- IKBKE: symbol sa116; levels 0-1
- IRF3_cytoplasm: symbol sa121; levels 0-1
- IRF3_nucleus: symbol sa122; levels 0-1
- Nsp3: symbol sa123; levels 0-1
- Orf6: symbol sa127; levels 0-1; fixed
- Nsp15_cytoplasm: symbol sa129; levels 0-1; fixed
- E: symbol sa131; levels 0-1; fixed
- Nsp1: symbol sa132; levels 0-1; fixed
- M_cytoplasm: symbol sa134; levels 0-1; fixed
- Orf9b: symbol sa139; levels 0-1; fixed; UniProt P0DTD2
- N_cytoplasm: symbol sa140; levels 0-1; fixed
- TCAM1: symbol sa141; levels 0-1; fixed
- RIPK1: symbol sa144; levels 0-1
- RELA: symbol sa146; levels 0-1; fixed
- MAVS: symbol sa151; levels 0-1
- IFIH1: symbol sa154; levels 0-1
- DDX58_ubiquitinated: symbol sa155; levels 0-1
- OAS3_cytoplasm: symbol sa157; levels 0-1
- OAS2_cytoplasm: symbol sa158; levels 0-1
- OAS1_cytoplasm: symbol sa159; levels 0-1
- Viral replication_phenotype: symbol sa162; levels 0-1; fixed
- TREML4: symbol sa166; levels 0-1; fixed
- Nsp13: symbol sa167; levels 0-1; fixed; UniProt P0DTD1 rep
- GRL0617_drug: symbol sa168; levels 0-1; fixed
- Azithromycin_drug: symbol sa170; levels 0-1; fixed
- STING1_ubiquitinated: symbol sa172; levels 0-1
- pp1ab: symbol sa184; levels 0-1; fixed
- PAMP signalling_phenotype: symbol sa185; levels 0-1; fixed
- Viral dsRNA_rna: symbol sa186; levels 0-1
- S: symbol sa193; levels 0-1; fixed
- Orf3a: symbol sa194; levels 0-1; fixed
- Orf7a: symbol sa195; levels 0-1; fixed
- Inflammation_phenotype: symbol sa196; levels 0-1
- TRIM25: symbol sa201; levels 0-1; fixed
- RNF135: symbol sa202; levels 0-1; fixed
- ITCH: symbol sa204; levels 0-1
- TANK: symbol sa209; levels 0-1; fixed
- IRF7_cytoplasm: symbol sa211; levels 0-1
- IRF7_nucleus: symbol sa212; levels 0-1
- M_cytoplasm: symbol sa226; levels 0-1; fixed
- Nsp15_cytoplasm: symbol sa227; levels 0-1; fixed
- N_cytoplasm: symbol sa228; levels 0-1; fixed
- M_cytoplasm: symbol sa232; levels 0-1; fixed

Logical rules
- IFNA1_IFNAR_complex: level 1 if csa1 = 1; otherwise 0
   inputs: IFNAR_complex (activates)
   PMID 31226023
- IFNB1_IFNAR_complex: level 1 if csa1 = 1; otherwise 0
   inputs: IFNAR_complex (activates)
   PMID 31226023, PMID 24362405
- STAT1/2_IRF9_complex: level 1 if (sa166 = 1 or csa9 = 1) and sa68 = 1 and sa127 = 0; otherwise 0
   inputs: STAT1 (activates), Orf6 (inhibits), TREML4 (activates), JAK1_TYK2_complex (activates)
   PMID 31226023
- ISRE_complex: level 1 if csa4 = 1 and sa170 = 0; otherwise 0
   inputs: STAT1/2_IRF9_complex (activates), Azithromycin_drug (inhibits)
   PMID 31226023
- JAK1_TYK2_complex: level 1 if (csa2 = 1 or csa3 = 1) and sa9 = 1; otherwise 0
   inputs: JAK1 (activates), IFNA1_IFNAR_complex (activates), IFNB1_IFNAR_complex (activates)
   PMID 31226023
- AP-1_complex_cytoplasm: level 1 if (sa131 = 1 or csa8 = 1) and sa36 = 1; otherwise 0
   inputs: JUN (activates), E (activates), MAPK8/14_complex (activates)
   PMID 31226023
- p50_p65_complex_cytoplasm: level 1 if (csa33 = 1 or sa61 = 1) and sa146 = 1 and sa228 = 0; otherwise 0
   inputs: RELA (activates), IKK_complex (activates), N_cytoplasm (sa228) (inhibits), TBK1 (activates)
   PMID 14679297, PMID 17108024, PMID 19609947, PMID 31226023
   SIGNOR-SCISOVG: SIGNOR-260157:SIGNOR-216365
- OAS1_EIF2AK_complex: level 1 if sa50 = 1; otherwise 0
   inputs: OAS1_cytoplasm (sa50) (activates)
   PMID 31226023
- NFKB_NFKBIA_complex: level 1 if (sa132 = 1 or sa193 = 1 or sa228 = 1 or sa131 = 1 or sa195 = 1 or sa194 = 1) and sa113 = 1 and csa33 = 0; otherwise 0
   inputs: NFKB1_cytoplasm (activates), Nsp1 (activates), S (activates), N_cytoplasm (sa228) (activates), E (activates), Orf7a (activates), IKK_complex (inhibits), Orf3a (activates)
   PMID 31226023
- TBK1_IKBKE_complex: level 1 if (sa167 = 1 or sa83 = 1 or csa29 = 1 or sa151 = 1) and sa61 = 1 and sa123 = 0; otherwise 0
   inputs: TBK1 (activates), Nsp13 (activates), TRAF3 (activates), Nsp3 (inhibits), TRAF3_TANK_TBK1_IKKepsilon_complex (activates), MAVS (activates)
   PMID 31226023, PMID 19380580
- MYD88_TCAM1_complex: level 1 if (sa166 = 1 or sa55 = 1) and sa57 = 1; otherwise 0
   inputs: MYD88 (activates), TREML4 (activates), TLR7 (activates)
   PMID 31226023
- TRAF3_TANK_TBK1_IKKepsilon_complex: level 1 if csa26 = 1 and sa226 = 0; otherwise 0
   inputs: TRAF3_TBK1_IKBKE_complex_cytoplasm (csa26) (activates), M_cytoplasm (sa226) (inhibits)
   PMID 19380580
- TRAF3_TBK1_IKBKE_complex_cytoplasm (csa25): level 1 if csa19 = 1 and sa184 = 0; otherwise 0
   inputs: TBK1_IKBKE_complex (activates), pp1ab (inhibits)
   PMID 24622840
- TRAF3_TBK1_IKBKE_complex_cytoplasm (csa26): level 1 if csa25 = 1 and sa172 = 1 and sa184 = 0; otherwise 0
   inputs: TRAF3_TBK1_IKBKE_complex_cytoplasm (csa25) (activates), STING1_ubiquitinated (activates), pp1ab (inhibits)
   PMID 24622840
- RIG1_MDA5_complex: level 1 if sa155 = 1 and sa186 = 1 and sa140 = 0 and sa227 = 0 and sa232 = 0; otherwise 0
   inputs: DDX58_ubiquitinated (activates), Viral dsRNA_rna (activates), N_cytoplasm (sa140) (inhibits), Nsp15_cytoplasm (sa227) (inhibits), M_cytoplasm (sa232) (inhibits)
   PMID 19052324, PMID 31226023
- NLRP3_inflammasome_complex: level 1 if sa131 = 1 or csa34 = 1; otherwise 0
   inputs: E (activates), p50_p65_complex_nucleus (activates)
   PMID 32133002, PMID 28531279
   SIGNOR-SCIR
- IKK_complex: level 1 if (sa59 = 1 or sa144 = 1) and sa134 = 0; otherwise 0
   inputs: TRAF6_ubiquitinated (activates), RIPK1 (activates), M_cytoplasm (sa134) (inhibits)
   PMID 31226023
- MAPK8/14_complex: level 1 if (sa61 = 1 or sa86 = 1) and sa64 = 1; otherwise 0
   inputs: MAPK14 (activates), TBK1 (activates), MAP3K7 (activates)
   PMID 31226023
- AP-1_complex_nucleus: level 1 if csa10 = 1 and sa170 = 0; otherwise 0
   inputs: AP-1_complex_cytoplasm (activates), Azithromycin_drug (inhibits)
   PMID 31226023
- p50_p65_complex_nucleus: level 1 if csa21 = 1 and sa170 = 0; otherwise 0
   inputs: p50_p65_complex_cytoplasm (activates), Azithromycin_drug (inhibits)
   PMID 31226023
- IFNB1_cytoplasm: level 1 if sa34 = 1; otherwise 0
   inputs: IFNB1_rna (activates)
   PMID 31226023
- IFNB1_Extracellular Space (sa27): level 1 if sa26 = 1; otherwise 0
   inputs: IFNB1_cytoplasm (activates)
   PMID 31226023
- IFNA1_cytoplasm: level 1 if sa39 = 1; otherwise 0
   inputs: IFNA1_rna (activates)
   PMID 31226023
- IFNA1_Extracellular Space (sa31): level 1 if sa30 = 1; otherwise 0
   inputs: IFNA1_cytoplasm (activates)
   PMID 31226023
- IFNB1_rna: level 1 if csa35 = 1 and sa115 = 1 and csa34 = 1; otherwise 0
   inputs: AP-1_complex_nucleus (activates), NFKB1_nucleus (activates), p50_p65_complex_nucleus (activates)
   PMID 31226023
- IFNA1_rna: level 1 if csa35 = 1 and sa115 = 1 and csa34 = 1; otherwise 0
   inputs: AP-1_complex_nucleus (activates), NFKB1_nucleus (activates), p50_p65_complex_nucleus (activates)
   PMID 31226023
- OAS1_rna: level 1 if csa6 = 1 and sa122 = 1; otherwise 0
   inputs: ISRE_complex (activates), IRF3_nucleus (activates)
   PMID 31226023
   WP4868
- EIF2AK_rna: level 1 if csa6 = 1 and sa122 = 1; otherwise 0
   inputs: ISRE_complex (activates), IRF3_nucleus (activates)
   PMID 31226023
   WP4868
- OAS1_cytoplasm (sa50): level 1 if sa159 = 1 and sa129 = 0; otherwise 0
   inputs: OAS1_cytoplasm (sa159) (activates), Nsp15_cytoplasm (sa129) (inhibits)
   PMID 31226023
- EIF2AK: level 1 if sa48 = 1 or sa129 = 0; otherwise 0
   inputs: EIF2AK_rna (activates), Nsp15_cytoplasm (sa129) (inhibits)
   PMID 31226023, PMID 31226023
   WP4868
- TLR7: level 1 if sa185 = 1; otherwise 0
   inputs: PAMP signalling_phenotype (activates)
   PMID 31226023
- TRAF6_ubiquitinated: level 1 if csa20 = 1 and sa123 = 0 and sa204 = 0; otherwise 0
   inputs: MYD88_TCAM1_complex (activates), Nsp3 (inhibits), ITCH (inhibits)
   PMID 31226023, PMID 25135833
- TBK1: level 1 if sa116 = 1 or sa172 = 1 or sa151 = 1; otherwise 0
   inputs: IKBKE (activates), STING1_ubiquitinated (activates), MAVS (activates)
   PMID 24622840, PMID 25636800, PMID 26631542
   SIGNOR-SCISOVG: SIGNOR-260155: SIGNOR-260153: SIGNOR-260145: SIGNOR-260593
- OAS2_rna: level 1 if csa6 = 1 and sa122 = 1; otherwise 0
   inputs: ISRE_complex (activates), IRF3_nucleus (activates)
   PMID 31226023
   WP4868
- OAS2_cytoplasm (sa76): level 1 if sa158 = 1 and sa129 = 0; otherwise 0
   inputs: OAS2_cytoplasm (sa158) (activates), Nsp15_cytoplasm (sa129) (inhibits)
   PMID 31226023
- OAS3_rna: level 1 if csa6 = 1 and sa122 = 1; otherwise 0
   inputs: ISRE_complex (activates), IRF3_nucleus (activates)
   PMID 31226023
   WP4868
- OAS3_cytoplasm (sa80): level 1 if sa157 = 1 and sa129 = 0; otherwise 0
   inputs: OAS3_cytoplasm (sa157) (activates), Nsp15_cytoplasm (sa129) (inhibits)
   PMID 31226023
- Immune Response_phenotype: level 1 if sa122 = 1 or csa34 = 1 or sa212 = 1 or csa32 = 1 or sa123 = 1; otherwise 0
   inputs: IRF3_nucleus (activates), p50_p65_complex_nucleus (activates), IRF7_nucleus (activates), OAS1_EIF2AK_complex (activates), Nsp3 (activates)
   PMID 12692549, PMID 19380580, PMID 12692549, PMID 19380580, PMID 31226023, PMID 31226023
   SIGNOR-SCISOVG
- TRAF3: level 1 if csa20 = 1 and sa123 = 0; otherwise 0
   inputs: MYD88_TCAM1_complex (activates), Nsp3 (inhibits)
   PMID 31226023
- MAP3K7: level 1 if sa59 = 1; otherwise 0
   inputs: TRAF6_ubiquitinated (activates)
   PMID 31226023
- NFKBIA_cytoplasm (sa109): level 1 if csa18 = 1; otherwise 0
   inputs: NFKB_NFKBIA_complex (activates)
   PMID 31226023
- NFKB1_nucleus: level 1 if sa170 = 0; otherwise 0
   inputs: Azithromycin_drug (inhibits)
   WP4868: The inhibition of SARS-CoV-2 PLpro by GRL0617 is proposed based on Ratia, et al. 2008 and 100% sequence identity between SARS-CoV and SARS-CoV-2 across all 13 residues of PLpro involved in binding GRL0617 (82.9% identity across 316 amino acids) as determined by the alignment of RefSeq YP_009725299.1 and PDB 3E9S (https://alexanderpico.github.io/SARS-CoV-2_Alignments/#Nsp3_PLpro_domain). The antimicrobial agent, azithromycin, is in clincal trials as COVID-19 therapy in combination with hydroxychloroquine (Gautret 2020) has been shown to modulate inflammation by inhibiting the activation
- IKBKE: level 1 if (sa61 = 1 or sa151 = 1) and sa123 = 0; otherwise 0
   inputs: Nsp3 (inhibits), TBK1 (activates), MAVS (activates)
   PMID 18353649, PMID 25636800, PMID 31226023
   SIGNOR-SCISOVG: SIGNOR-178053: SIGNOR-260144: SIGNOR-260592
- IRF3_cytoplasm: level 1 if (csa19 = 1 or csa26 = 1 or sa61 = 1 or sa151 = 1) and sa123 = 0 and sa140 = 0 and csa27 = 0 and sa127 = 0 and sa184 = 0; otherwise 0
   inputs: TBK1_IKBKE_complex (activates), Nsp3 (inhibits), N_cytoplasm (sa140) (inhibits), TRAF3_TBK1_IKBKE_complex_cytoplasm (csa26) (activates), Orf8_complex (inhibits), TBK1 (activates), Orf6 (inhibits), pp1ab (inhibits), MAVS (activates)
   PMID 14679297, PMID 17108024, PMID 24622840, PMID 25481026, PMID 25636800, PMID 29294448
   SIGNOR-SCISOVG: SIGNOR-260239: SIGNOR-260240: SIGNOR-260249: SIGNOR-260154: SIGNOR-260337: SIGNOR-260338: SIGNOR-260339: SIGNOR-120355: SIGNOR-178395: SIGNOR-178399: SIGNOR-178403: SIGNOR-178411: SIGNOR-178420: SIGNOR-178391: SIGNOR-260143
- IRF3_nucleus: level 1 if sa121 = 1; otherwise 0
   inputs: IRF3_cytoplasm (activates)
   PMID 31226023, PMID 19380580
   WP4868
- Nsp3: level 1 if sa168 = 0; otherwise 0
   inputs: GRL0617_drug (inhibits)
   PMID 31226023
   WP4868: The inhibition of SARS-CoV-2 PLpro by GRL0617 is proposed based on Ratia, et al. 2008 and 100% sequence identity between SARS-CoV and SARS-CoV-2 across all 13 residues of PLpro involved in binding GRL0617 (82.9% identity across 316 amino acids) as determined by the alignment of RefSeq YP_009725299.1 and PDB 3E9S (https://alexanderpico.github.io/SARS-CoV-2_Alignments/#Nsp3_PLpro_domain). The antimicrobial agent, azithromycin, is in clincal trials as COVID-19 therapy in combination with hydroxychloroquine (Gautret 2020) has been shown to modulate inflammation by inhibiting the activation
- RIPK1: level 1 if csa20 = 1 or sa151 = 1 or sa141 = 1; otherwise 0
   inputs: MYD88_TCAM1_complex (activates), MAVS (activates), TCAM1 (activates)
   PMID 20404851, PMID 31226023
- MAVS: level 1 if csa23 = 1 and sa139 = 0 and sa204 = 0; otherwise 0
   inputs: RIG1_MDA5_complex (activates), Orf9b (inhibits), ITCH (inhibits)
   PMID 19052324, PMID 25135833, PMID 31226023
   SIGNOR-SCISOVG: SIGNOR-260139: SIGNOR-260140: SIGNOR-260241:
- IFIH1: level 1 if sa227 = 0; otherwise 0
   inputs: Nsp15_cytoplasm (sa227) (inhibits)
   PMID 28158275
   SIGNOR-SCISOVG
- DDX58_ubiquitinated: level 1 if (sa201 = 1 or sa202 = 1) and sa140 = 0; otherwise 0
   inputs: N_cytoplasm (sa140) (inhibits), TRIM25 (activates), RNF135 (activates)
   PMID 25581309, PMID 28148787
- OAS3_cytoplasm (sa157): level 1 if sa78 = 1; otherwise 0
   inputs: OAS3_rna (activates)
   PMID 31226023
   WP4868
- OAS2_cytoplasm (sa158): level 1 if sa74 = 1; otherwise 0
   inputs: OAS2_rna (activates)
   PMID 31226023
   WP4868
- OAS1_cytoplasm (sa159): level 1 if sa45 = 1; otherwise 0
   inputs: OAS1_rna (activates)
   PMID 31226023
   WP4868
- STING1_ubiquitinated: level 1 if sa151 = 1 and sa184 = 0; otherwise 0
   inputs: MAVS (activates), pp1ab (inhibits)
   PMID 22312431, PMID 24622840
   SIGNOR-SCISOVG: SIGNOR-260247: SIGNOR-260152
- Viral dsRNA_rna: level 1 if sa162 = 1; otherwise 0
   inputs: Viral replication_phenotype (activates)
   PMID 31226023
   SIGNOR-SCISOVG: SIGNOR-260587
- Inflammation_phenotype: level 1 if csa34 = 1 or csa30 = 1; otherwise 0
   inputs: p50_p65_complex_nucleus (activates), NLRP3_inflammasome_complex (activates)
   PMID 20457564, PMID 32133002
   SIGNOR-SCIR
- ITCH: level 1 if sa139 = 1; otherwise 0
   inputs: Orf9b (activates)
   PMID 25135833
   Also, acting on mitochondria ORF-9b targets the mitochondrial-associated adaptor molecule MAVS signalosome by usurping poly(C)-binding protein 2 (PCBP2) and the HECT domain E3 ligase AIP4 to trigger the degradation of MAVS, TRAF3, and TRAF6. This severely limits host cell interferon responses. Reducing either PCBP2 or AIP4 expression substantially reversed the ORF-9b mediated reduction of MAVS and the suppression of anti-viral transcriptional responses.
- IRF7_cytoplasm: level 1 if csa19 = 1; otherwise 0
   inputs: TBK1_IKBKE_complex (activates)
   PMID 19380580
- IRF7_nucleus: level 1 if sa211 = 1; otherwise 0
   inputs: IRF7_cytoplasm (activates)
   PMID 19380580